Pathway: L-homocysteine biosynthesis
Organism: Medicago sativa (Alfalfa)

Class: Amino-acid biosynthesis

Sub-pathway: L-homocysteine from S-adenosyl-L-homocysteine
Step 1 of 1: Adenosylhomocysteinase, gene SAHH, UniProt P50246, EC 3.13.2.1
  S-adenosyl-L-homocysteine + H2O = L-homocysteine + adenosine [RHEA:21708]
  Cofactors: NAD(+)
